Organism: Vibrio atlanticus (strain LGP32) (Vibrio splendidus (strain Mel32))

Sub-pathway: CTP from UDP
Step 2 of 2: CTP synthase, gene pyrG (VS_2609), UniProt B7VK69, EC 6.3.4.2
  UTP + L-glutamine + ATP + H2O = CTP + L-glutamate + ADP + phosphate + 2 H(+) [RHEA:26426]
  L-glutamine + H2O = L-glutamate + NH4(+) [RHEA:15889]
  UTP + NH4(+) + ATP = CTP + ADP + phosphate + 2 H(+) [RHEA:16597]
  Regulation: Allosterically activated by GTP, when glutamine is the substrate; GTP has no effect on the reaction when ammonia is the substrate. The allosteric effector GTP functions by stabilizing the protein conformation that binds the tetrahedral intermediate(s) formed during glutamine hydrolysis. Inhibited by the product CTP, via allosteric rather than competitive inhibition.
  Function: Catalyzes the ATP-dependent amination of UTP to CTP with either L-glutamine or ammonia as the source of nitrogen. Regulates intracellular CTP levels through interactions with the four ribonucleotide triphosphates.
  Evidence for the pathway: by sequence model

Pathway: CTP biosynthesis via de novo pathway (pyrimidine metabolism) in Vibrio atlanticus (strain LGP32) (Vibrio splendidus (strain Mel32)).
